NLGN3 (Homo sapiens): relations recorded in Comparative Toxicogenomics Database
Gene-to-gene relations here were derived automatically, often by joining two papers through a shared chemical. They need not mean that one gene acts on the other.

NLGN3 has its expression controlled by NOG [PMID 27188386]; PON1 [PMID 21673326].
NLGN3 has its state changed by ABCB1 [PMID 25728017, 28903495]; ALAD [PMID 16341691, 19515364, 20510440, 28903495, 30025905, 30081045]; ALDH2 [PMID 28212632, 28903495]; BACH1 [PMID 28903495, 36096218]; GCLM [PMID 25728017, 28903495]; GSTT1 [PMID 25728017, 28903495]; HECTD4 [PMID 28212632, 28903495]; MT2A [PMID 22005883, 28903495]; MYL2 [PMID 28212632, 28903495]; SLC11A2 [PMID 25483413, 28903495]; SLC4A7 [PMID 17687451, 28903495]; STIM1 [PMID 24953315, 28903495]; TRPC1 [PMID 24953315, 28903495]; VDR [PMID 19515364, 20692022, 23433214, 28903495].
NLGN3 is affected by 5-aza-2'-deoxycytidine [PMID 27624276]; 5-azacytidine [PMID 20823114]; CGP 52608 [PMID 28238834]; Delta(9)-tetrahydrocannabinol [PMID 29691375]; N(alpha)-methyl-L-tryptophan [PMID 31054353]; N-acetyl-L-cysteine [PMID 27624276]; S-Adenosyl-L-methionine [PMID 27624276]; all-trans-retinoic acid [PMID 21934132]; aristolochic acid A [PMID 33212167]; belinostat [PMID 26272509, 27188386]; benzo[a]pyrene [PMID 22316170, 27901495]; bis(2-ethylhexyl) phthalate [PMID 31163220]; bisphenol A [PMID 31601247]; butanal [PMID 26079696]; cadmium atom [PMID 35301059]; cisplatin [PMID 27392435]; dorsomorphin [PMID 27188386]; ethylparaben [PMID 37690743]; folic acid [PMID 21867686]; glutathione [PMID 27624276]; hydrogen peroxide [PMID 27624276]; lead(0) [PMID 28903495]; ozone [PMID 35430440]; phenylmercury acetate [PMID 26272509, 27188386]; sunitinib [PMID 31533062].
NLGN3 is affected by trichostatin A [PMID 26272509, 27188386]; valproic acid [PMID 23179753, 28001369, 30404997]; vorinostat [PMID 27188386].
NLGN3 is in a complex with RORA.